Organism: Staphylococcus haemolyticus (strain JCSC1435)

Member: D-alanine--D-alanine ligase, gene ddl (SH0954), UniProt Q4L7W2, EC 6.3.2.4
  2 D-alanine + ATP = D-alanyl-D-alanine + ADP + phosphate + H(+) [RHEA:11224]
  Cofactors: Mg(2+), Mn(2+)
  Location: Cytoplasm
  Evidence for the pathway: by sequence model
Member: Monofunctional glycosyltransferase, gene mgt (SH1086), UniProt Q4L7I0, EC 2.4.99.28
  [GlcNAc-(1->4)-Mur2Ac(oyl-L-Ala-gamma-D-Glu-L-Lys-D-Ala-D-Ala)](n)-di-trans,octa-cis-undecaprenyl diphosphate + beta-D-GlcNAc-(1->4)-Mur2Ac(oyl-L-Ala-gamma-D-Glu-L-Lys-D-Ala-D-Ala)-di-trans,octa-cis-undecaprenyl diphosphate = [GlcNAc-(1->4)-Mur2Ac(oyl-L-Ala-gamma-D-Glu-L-Lys-D-Ala-D-Ala)](n+1)-di-trans,octa-cis-undecaprenyl diphosphate + di-trans,octa-cis-undecaprenyl diphosphate + H(+) [RHEA:23708]
  Location: Cell membrane; Single-pass membrane protein
  Function: Peptidoglycan polymerase that catalyzes glycan chain elongation using lipid-linked disaccharide-pentapeptide as the substrate.
  Evidence for the pathway: by sequence model
Member: Phospho-N-acetylmuramoyl-pentapeptide-transferase, gene mraY (SH1733), UniProt Q4L5N3, EC 2.7.8.13
  UDP-N-acetyl-alpha-D-muramoyl-L-alanyl-gamma-D-glutamyl-L-lysyl-D-alanyl-D-alanine + di-trans,octa-cis-undecaprenyl phosphate = Mur2Ac(oyl-L-Ala-gamma-D-Glu-L-Lys-D-Ala-D-Ala)-di-trans,octa-cis-undecaprenyl diphosphate + UMP [RHEA:21920]
  Cofactors: Mg(2+)
  Location: Cell membrane; Multi-pass membrane protein
  Evidence for the pathway: by sequence model
Member: UDP-N-acetylglucosamine 1-carboxyvinyltransferase 1, gene murA1 (SH0911), UniProt Q4L805, EC 2.5.1.7
  phosphoenolpyruvate + UDP-N-acetyl-alpha-D-glucosamine = UDP-N-acetyl-3-O-(1-carboxyvinyl)-alpha-D-glucosamine + phosphate [RHEA:18681]
  Location: Cytoplasm
  Function: Cell wall formation. Adds enolpyruvyl to UDP-N-acetylglucosamine.
  Evidence for the pathway: by sequence model
Member: UDP-N-acetylglucosamine 1-carboxyvinyltransferase 2, gene murA2 (SH0935), UniProt Q4L7Y1, EC 2.5.1.7
  phosphoenolpyruvate + UDP-N-acetyl-alpha-D-glucosamine = UDP-N-acetyl-3-O-(1-carboxyvinyl)-alpha-D-glucosamine + phosphate [RHEA:18681]
  Location: Cytoplasm
  Function: Cell wall formation. Adds enolpyruvyl to UDP-N-acetylglucosamine.
  Evidence for the pathway: by sequence model
Member: UDP-N-acetylenolpyruvoylglucosamine reductase, gene murB (SH2153), UniProt Q4L4G3, EC 1.3.1.98
  UDP-N-acetyl-alpha-D-muramate + NADP(+) = UDP-N-acetyl-3-O-(1-carboxyvinyl)-alpha-D-glucosamine + NADPH + H(+) [RHEA:12248]
  Cofactors: FAD
  Location: Cytoplasm
  Function: Cell wall formation.
  Evidence for the pathway: by sequence model
Member: UDP-N-acetylmuramate--L-alanine ligase, gene murC (SH1182), UniProt Q4L784, EC 6.3.2.8
  UDP-N-acetyl-alpha-D-muramate + L-alanine + ATP = UDP-N-acetyl-alpha-D-muramoyl-L-alanine + ADP + phosphate + H(+) [RHEA:23372]
  Location: Cytoplasm
  Function: Cell wall formation.
  Evidence for the pathway: by sequence model
Member: UDP-N-acetylmuramoylalanine--D-glutamate ligase, gene murD (SH1732), UniProt Q4L5N4, EC 6.3.2.9
  UDP-N-acetyl-alpha-D-muramoyl-L-alanine + D-glutamate + ATP = UDP-N-acetyl-alpha-D-muramoyl-L-alanyl-D-glutamate + ADP + phosphate + H(+) [RHEA:16429]
  Location: Cytoplasm
  Function: Cell wall formation. Catalyzes the addition of glutamate to the nucleotide precursor UDP-N-acetylmuramoyl-L-alanine (UMA).
  Evidence for the pathway: by sequence model
Member: UDP-N-acetylmuramoyl-L-alanyl-D-glutamate--L-lysine ligase, gene murE (SH1941), UniProt Q4L525, EC 6.3.2.7
  UDP-N-acetyl-alpha-D-muramoyl-L-alanyl-D-glutamate + L-lysine + ATP = UDP-N-acetyl-alpha-D-muramoyl-L-alanyl-gamma-D-glutamyl-L-lysine + ADP + phosphate + H(+) [RHEA:17969]
  Location: Cytoplasm
  Function: Catalyzes the addition of L-lysine to the nucleotide precursor UDP-N-acetylmuramoyl-L-alanyl-D-glutamate (UMAG) in the biosynthesis of bacterial cell-wall peptidoglycan.
  Evidence for the pathway: by sequence model
Member: UDP-N-acetylglucosamine--N-acetylmuramyl-(pentapeptide) pyrophosphoryl-undecaprenol N-acetylglucosamine transferase, gene murG (SH1488), UniProt Q4L6C8, EC 2.4.1.227
  Mur2Ac(oyl-L-Ala-gamma-D-Glu-L-Lys-D-Ala-D-Ala)-di-trans,octa-cis-undecaprenyl diphosphate + UDP-N-acetyl-alpha-D-glucosamine = beta-D-GlcNAc-(1->4)-Mur2Ac(oyl-L-Ala-gamma-D-Glu-L-Lys-D-Ala-D-Ala)-di-trans,octa-cis-undecaprenyl diphosphate + UDP + H(+) [RHEA:23192]
  Location: Cell membrane; Peripheral membrane protein; Cytoplasmic side
  Evidence for the pathway: by sequence model
Member: Glutamate racemase, gene murI (SH1811), UniProt Q4L5F5, EC 5.1.1.3
  L-glutamate = D-glutamate [RHEA:12813]
  Function: Provides the (R)-glutamate required for cell wall biosynthesis.
  Evidence for the pathway: by sequence model
Member: Peptidoglycan editing factor PgeF, gene pgeF (SH1728), UniProt Q4L5N8, EC 3.5.-.-
  Cofactors: Cu(2+), Zn(2+)
  Location: Cytoplasm
  Function: Proofreading amidase that contributes to the maintenance of cell wall composition and integrity (By similarity). It prevents the mis-incorporation of both L-serine and glycine containing precursors into the peptidoglycan (PG) sacculi (By similarity). Acts by hydrolyzing UDP-N-acetylmuramoyl-L-serine (UDP-MurNAc-L-Ser) to release L-serine and UDP-N-acetylmuramoyl-glycine (UDP-MurNAc-Gly) to release glycine, thereby preventing the mis-incorporation of these amino acids into the PG and ensuring that only the correct PG precursor, UDP-MurNAc-L-Ala, is incorporated (By similarity).
  Evidence for the pathway: by similarity

Pathway: peptidoglycan biosynthesis (cell wall biogenesis) in Staphylococcus haemolyticus (strain JCSC1435).
